BioModels MODEL1204280031: Sarma2012 - Interaction topologies of MAPK cascade (M3_K2_PSEQ_short_duration_signal)

Publication: PMID 22748295

Sarma2012 - Interaction topologies of MAPK cascade (M3_K2_PSEQ_short_duration_signal)
The paper presents the various interaction topologies between the kinases and phosphatases of MAPK cascade. They are represented as M1, M2, M3 and M4. The kinases of the cascades are MKKK, MKK and MK, and Phos1, Phos2 and Phos3 are phosphatases of the system. All three kinases in a M1 type network have specific phosphatases Phos1, Phos2 and Phos3 for the dephosphorylation process. In a M2 type system, kinases MKKK and MKK are dephosphorylated by Phos1 and MK is dephosphorylated by Phos2. The architecture of system like M3 is such that MKKK gets dephosphorylated by Phos1, whereas Phos2 dephosphorylates both MKK and MK. Finally, the MAPK cascade exhibiting more complex design of interaction such as M4 is such that MKKK and MKK are dephosphorylated by Phos1 whereas MKK and MK are dephosphorylated by Phos2. In addition, as it is plausible that the kinases can sequester their respective phosphatases by binding to them, this is considered in the design of the systems (PSEQ-sequestrated system; USEQ-Unsequestrated system). The robustness of different interaction designs of the systems is checked, considering both MichaelisMenten type kinetics (K1) and elementary mass action kinetics (K2). In the living systems, the MAPK cascade transmit both short and long duration signals where short duration signals trigger proliferation and long duration signals trigger cell differentiation. These signal variants are considered to interpret the systems behaviour. It is also tested how the robustness and signal response behaviour of K2 models are affected when K2 assumes quasi steady state (QSS). The combinations of the above variants resulted in 40 models (MODEL1204280001-40). All these 40 models are available from BioModels Database .
Models that correspond to type M4 with mass-action kinetics K2, in four condition 1) USEQ [ MODEL1204280020 - M4_K2_USEQ], 2) PSEQ [ MODEL1204280024 - M4_K2_PSEQ], 3) QSS_USEQ [ MODEL1204280036 - M4_K2_QSS_USEQ] and 4) QSS_PSEQ [ MODEL1204280040 - M4_K2_QSS_PSEQ] are available from the curated branch. The remaining 36 models can be accessed from the non-curated branch.
This model [ MODEL1204280031 - M3_K2_PSEQ_short_duration_signal] correspond to type M3 with mass action kinetics K2, in short_duration_signal and PSEQ (sequestrated ) condition. This model can accessed from the non-curated branch of BioModels Database .
This model is described in the article:
Different designs of kinase-phosphatase interactions and phosphatase sequestration shapes the robustness and signal flow in the MAPK cascade.
Sarma U, Ghosh I.
BMC Syst Biol. 2012 Jul 2;6(1):82.
Abstract:
ABSTRACT:
BACKGROUND: The three layer mitogen activated protein kinase (MAPK) signaling cascade exhibits different designs of interactions between its kinases and phosphatases. While the sequential interactions between the three kinases of the cascade are tightly preserved, the phosphatases of the cascade, such as MKP3 and PP2A, exhibit relatively diverse interactions with their substrate kinases. Additionally, the kinases of the MAPK cascade can also sequester their phosphatases. Thus, each topologically distinct interaction design of kinases and phosphatases could exhibit unique signal processing characteristics, and the presence of phosphatase sequestration may lead to further fine tuning of the propagated signal. RESULTS:
We have built four models of the MAPK cascade, each model with identical kinase-kinase interactions but unique kinases-phosphatases interactions. Our simulations unravelled that MAPK cascade's robustness to external perturbations is a function of nature of interaction between its kinases and phosphatases. The cascade's output robustness was enhanced when phosphatases were sequestrated by their target kinases. We uncovered a novel implicit/hidden negative feedback loop from the phosphatase MKP3 to its upstream kinase Raf-1, in a cascade resembling the B cell MAPK cascade. Notably, strength of the feedback loop was reciprocal to the strength of phosphatases' sequestration and stronger sequestration abolished the feedback loop completely. An experimental method to verify the presence of the feedback loop is also proposed. We further showed, when the models were activated by transient signal, memory (total time taken by the cascade output to reach its unstimulated level after removal of signal) of a cascade was determined by the specific designs of interaction among its kinases and phosphatases. CONCLUSIONS:
Differences in interaction designs among the kinases and phosphatases can differentially shape the robustness and signal response behaviour of the MAPK cascade and phosphatase sequestration dramatically enhances the robustness to perturbations in each of the cascade. An implicit negative feedback loop was uncovered from our analysis and we found that strength of the negative feedback loop is reciprocally related to the strength of phosphatase sequestration. Duration of output phosphorylation in response to a transient signal was also found to be determined by the individual cascade's kinase-phosphatase interaction design.

Compartments: compartment (size 1)

Species
- MK: symbol species_1; initial 1200
- MKK-PP: symbol species_2; initial 0
- MK_MKK-PP: symbol species_3; initial 0
- MK-P: symbol species_4; initial 0
- MK-P_MKK-PP: symbol species_5; initial 0
- MK-PP: symbol species_6; initial 0
- MKK: symbol species_7; initial 1200
- MKKK-P: symbol species_8; initial 0
- MKK_MKKK-P: symbol species_9; initial 0
- MKK-P: symbol species_10; initial 0
- MKK-P_MKKK-P: symbol species_11; initial 0
- MKK-PP_P2: symbol species_12; initial 0
- P2: symbol species_13; initial 200
- MKK-P_P2: symbol species_14; initial 0
- MKK_P2: symbol species_15; initial 0
- MKKK: symbol species_16; initial 300
- MKKK_Sig: symbol species_17; initial 0
- Sig: symbol species_18; initial 10
- MKKK-P_P1: symbol species_19; initial 0
- P1: symbol species_20; initial 100
- MK-PP_P2: symbol species_21; initial 0
- MK-P_P2: symbol species_22; initial 0
- MK_P2: symbol species_23; initial 0
- MKKK_P1: symbol species_24; initial 0

Reactions
1. 15: MK + MKK-PP <=> MK_MKK-PP
   modifiers: MK, MKK-PP, MK_MKK-PP
   rate = compartment_1 * (k1 * species_1 * species_2 - k2 * species_3)
   with k1 = 0.02, k2 = 1
2. 16: MK_MKK-PP => MK-P + MKK-PP
   modifier: MK_MKK-PP
   rate = compartment_1 * k1 * species_3
   with k1 = 0.01
3. 17: MK-P + MKK-PP <=> MK-P_MKK-PP
   modifiers: MK-P, MKK-PP, MK-P_MKK-PP
   rate = compartment_1 * (k1 * species_4 * species_2 - k2 * species_5)
   with k1 = 0.032, k2 = 1
4. 18: MK-P_MKK-PP => MK-PP + MKK-PP
   modifier: MK-P_MKK-PP
   rate = compartment_1 * k1 * species_5
   with k1 = 15
5. 19: MK-PP + P2 <=> MK-PP_P2
   modifiers: MK-PP, P2, MK-PP_P2
   rate = compartment_1 * (k1 * species_6 * species_13 - k2 * species_21)
   with k1 = 0.045, k2 = 1
6. 20: MK-PP_P2 => MK-P + P2
   modifier: MK-PP_P2
   rate = compartment_1 * k1 * species_21
   with k1 = 0.092
7. 21: MK-P + P2 <=> MK-P_P2
   modifiers: MK-P, P2, MK-P_P2
   rate = compartment_1 * (k1 * species_4 * species_13 - k2 * species_22)
   with k1 = 0.01, k2 = 1
8. 22: MK-P_P2 => MK_P2
   modifier: MK-P_P2
   rate = compartment_1 * k1 * species_22
   with k1 = 0.5
9. 23: MK_P2 <=> MK + P2
   modifiers: MK_P2, MK, P2
   rate = compartment_1 * (k1 * species_23 - k2 * species_1 * species_13)
   with k1 = 0.086, k2 = 0.005
10. 6: MKK + MKKK-P <=> MKK_MKKK-P
   modifiers: MKK, MKKK-P, MKK_MKKK-P
   rate = compartment_1 * (k1 * species_7 * species_8 - k2 * species_9)
   with k1 = 0.02, k2 = 1
11. 7: MKK_MKKK-P => MKK-P + MKKK-P
   modifier: MKK_MKKK-P
   rate = compartment_1 * k1 * species_9
   with k1 = 0.01
12. 8: MKK-P + MKKK-P <=> MKK-P_MKKK-P
   modifiers: MKK-P, MKKK-P, MKK-P_MKKK-P
   rate = compartment_1 * (k1 * species_10 * species_8 - k2 * species_11)
   with k1 = 0.032, k2 = 1
13. 9: MKK-P_MKKK-P => MKK-PP + MKKK-P
   modifier: MKK-P_MKKK-P
   rate = compartment_1 * k1 * species_11
   with k1 = 15
14. 10: MKK-PP + P2 <=> MKK-PP_P2
   modifiers: MKK-PP, P2, MKK-PP_P2
   rate = compartment_1 * (k1 * species_2 * species_13 - k2 * species_12)
   with k1 = 0.045, k2 = 1
15. 11: MKK-PP_P2 => MKK-P + P2
   modifier: MKK-PP_P2
   rate = compartment_1 * k1 * species_12
   with k1 = 0.092
16. 12: MKK-P + P2 <=> MKK-P_P2
   modifiers: MKK-P, P2, MKK-P_P2
   rate = compartment_1 * (k1 * species_10 * species_13 - k2 * species_14)
   with k1 = 0.01, k2 = 1
17. 13: MKK-P_P2 => MKK_P2
   modifier: MKK-P_P2
   rate = compartment_1 * k1 * species_14
   with k1 = 0.5
18. 14: MKK_P2 <=> MKK + P2
   modifiers: MKK_P2, MKK, P2
   rate = compartment_1 * (k1 * species_15 - k2 * species_7 * species_13)
   with k1 = 0.086, k2 = 0.005
19. 1: MKKK + Sig <=> MKKK_Sig
   modifiers: MKKK, Sig, MKKK_Sig
   rate = compartment_1 * (k1 * species_16 * species_18 - k2 * species_17)
   with k1 = 0.02, k2 = 1
20. 2: MKKK_Sig => MKKK-P + Sig
   modifier: MKKK_Sig
   rate = compartment_1 * k1 * species_17
   with k1 = 1
21. 3: MKKK-P + P1 <=> MKKK-P_P1
   modifiers: MKKK-P, P1, MKKK-P_P1
   rate = compartment_1 * (k1 * species_8 * species_20 - k2 * species_19)
   with k1 = 0.02, k2 = 1
22. 4: MKKK-P_P1 => MKKK_P1
   modifier: MKKK-P_P1
   rate = compartment_1 * k1 * species_19
   with k1 = 0.5
23. 5: MKKK_P1 <=> MKKK + P1
   modifiers: MKKK_P1, MKKK, P1
   rate = compartment_1 * (k1 * species_24 - k2 * species_16 * species_20)
   with k1 = 0.086, k2 = 0.005

Parameters
parameter_1 (quantity_1) = 0

Events
- 1: when time >= 600, set species_18 = 0, species_17 = 0